CO-methylating acetyl-CoA synthase
EC 2.3.1.169
Class: Transferases > Acyltransferases > Transferring groups other than aminoacyl groups
Systematic name: acetyl-CoA:corrinoid protein O-acetyltransferase

[Reaction]
- acetyl-CoA + a [Co(I) corrinoid Fe-S protein] = CO + CoA + a [methyl-Co(III) corrinoid Fe-S protein]

[Reactions in KEGG]
- Methyl-Co(III) corrinoid protein + CoA + CO2 + Reduced ferredoxin <=> Acetyl-CoA + Co(I) corrinoid protein + H2O + Oxidized ferredoxin (R09317)
- Tetrahydrofolate + Acetyl-CoA <=> 5-Methyltetrahydrofolate + CoA + CO (R10243)
- Acetyl-CoA + Co(I) corrinoid protein + H+ <=> CO + Methyl-Co(III) corrinoid protein + CoA (R08433)

[Substrates]
- acetyl-CoA; [Co(I) corrinoid Fe-S protein]

[Products]
- CO; CoA; [methyl-Co(III) corrinoid Fe-S protein]

[Pathways]
- Carbon fixation pathways in prokaryotes (map00720)
- Metabolic pathways (map01100)
- Microbial metabolism in diverse environments (map01120)

[Comment]
- Contains nickel, copper and iron-sulfur clusters. Involved, together with EC 1.2.7.4, carbon-monoxide dehydrogenase (ferredoxin), in the synthesis of acetyl-CoA from CO2 and H2.

[Orthologs]
- acetyl-CoA decarbonylase/synthase, CODH/ACS complex subunit beta (cdhC, K00193)
- acetyl-CoA synthase (acsB, K14138)

[History]
- EC 2.3.1.169 created 2003, modified 2015

[References]
- Ragsdale SW and Wood HG. Acetate biosynthesis by acetogenic bacteria. Evidence that carbon monoxide dehydrogenase is the condensing enzyme that catalyzes the final steps of the synthesis. J Biol Chem 260:3970-7 (1985) PMID:2984190
- Doukov TI et al. A Ni-Fe-Cu center in a bifunctional carbon monoxide dehydrogenase/acetyl-CoA synthase. Science 298:567-72 (2002) PMID:12386327
